CXCL5 induces tumor angiogenesis via enhancing the expression of FOXD1 mediated by the AKT/NFKB pathway in colorectal cancer
CXCL5 induces tumor angiogenesis via enhancing the expression of FOXD1 mediated by the AKT/NF-κB pathway in colorectal cancer. Chun Chen, et al. Cell Death Dis. 2019 Mar;10(3):178. PMC6385313, F7

CXCL5 increases AKT phosphorylation in a CXCR2-dependent manner and then NF-κB translocates to the nucleus. This leads to FOXD1 transcriptional activity that is enhanced at the VEGF-A promoter. Consequently, the expression of VEGF-A is increased to promote tumor angiogenesis
